NELFCD (negative elongation factor complex member C/D)
Homo sapiens, CollecTRI2

Regulator class: candidate transcription cofactor
Content: signed links from curated resources and from text mining of abstracts (ExTRI2); counts in brackets are statements of an increase or a decrease

Activated targets (28):
- CAPN5 (calpain 5): ExTRI2; PMID 21093514
- CCL15 (C-C motif chemokine ligand 15): ExTRI2; PMID 10704248
- CD274 (CD274 molecule): ExTRI2; PMID 29721192
- CDKN1A (cyclin dependent kinase inhibitor 1A): ExTRI2, TRRUST (3 up, 0 down); PMID 20735431
- CSF2 (colony stimulating factor 2): ExTRI2 (2 up, 0 down); PMID 24699451, 24944195
- CXCL10 (C-X-C motif chemokine ligand 10): ExTRI2; PMID 31790273
- CXCR3 (C-X-C motif chemokine receptor 3): ExTRI2; PMID 29150604
- ERCC5 (ERCC excision repair 5, endonuclease): ExTRI2; PMID 36037675
- GADD45B (growth arrest and DNA damage inducible beta): ExTRI2; PMID 17337788
- GADD45G (growth arrest and DNA damage inducible gamma): ExTRI2; PMID 17337788
- GFAP (glial fibrillary acidic protein): ExTRI2; PMID 16327009
- HAMP (hepcidin antimicrobial peptide): ExTRI2; PMID 26635037
- IDO1 (indoleamine 2,3-dioxygenase 1): ExTRI2; PMID 22396896
- IFNG (interferon gamma): ExTRI2 (6 up, 2 down); PMID 21093514, 9344498, 15703606, 24252704, 27095999, 21540308, 36037675, 29248492 and 3 more
- IL12B (interleukin 12B): ExTRI2 (2 up, 1 down); PMID 21093514, 9423836, 9756640
- IL17A (interleukin 17A): ExTRI2; PMID 27095999
- IL18 (interleukin 18): ExTRI2; PMID 9893178
- IL2 (interleukin 2): ExTRI2; PMID 2388832, 21093514
- IL23A (interleukin 23 subunit alpha): ExTRI2; PMID 18780875
- IL2RG (interleukin 2 receptor subunit gamma): ExTRI2; PMID 26026399
- IL31 (interleukin 31): ExTRI2; PMID 23694808
- KLK3 (kallikrein related peptidase 3): ExTRI2; PMID 20069563
- NOS1 (nitric oxide synthase 1): ExTRI2; PMID 8903681
- NOS2 (nitric oxide synthase 2): ExTRI2 (2 up, 0 down); PMID 16081849, 22075702
- S1PR1 (sphingosine-1-phosphate receptor 1): ExTRI2; PMID 23904439
- SPP1 (secreted phosphoprotein 1): ExTRI2 (2 up, 0 down); PMID 17177137, 35752943
- TBX21 (T-box transcription factor 21): ExTRI2; PMID 21984703, 21540308, 29248492, 24872192
- TNF (tumor necrosis factor): ExTRI2 (2 up, 0 down); PMID 15703606, 35504498, 12675197

Repressed targets (16):
- BCL2 (BCL2 apoptosis regulator): ExTRI2; PMID 38203794, 21093514
- CASP7 (caspase 7): ExTRI2; PMID 21093514
- CCL3 (C-C motif chemokine ligand 3): ExTRI2; PMID 29150604
- CCND1 (cyclin D1): ExTRI2, TRRUST (0 up, 3 down); PMID 20735431
- CTNNB1 (catenin beta 1): ExTRI2, TRRUST (0 up, 3 down); PMID 20735431
- CTSG (cathepsin G): ExTRI2; PMID 21093514
- CXCL8 (C-X-C motif chemokine ligand 8): ExTRI2; PMID 21093514, 10629462
- GZMB (granzyme B): ExTRI2; PMID 29150604
- HAND2 (heart and neural crest derivatives expressed 2): ExTRI2; PMID 35438764
- IFNB1 (interferon beta 1): ExTRI2; PMID 1448916
- IGHE (immunoglobulin heavy constant epsilon): ExTRI2; PMID 18173209, 30857564, 11230620
- IL10 (interleukin 10): ExTRI2; PMID 29150604
- IL15 (interleukin 15): ExTRI2 (1 up, 1 down); PMID 21093514, 15131572, 11742275
- IL6 (interleukin 6): ExTRI2 (1 up, 1 down); PMID 21093514, 15534490
- IL7R (interleukin 7 receptor): ExTRI2; PMID 26026399
- MAPK1 (mitogen-activated protein kinase 1): ExTRI2 (0 up, 2 down); PMID 19136554, 20735431

Targets with no sign in the literature, given a positive sign by the database's default rules (17):
- APOE (apolipoprotein E): ExTRI2; PMID 12167762
- BCL6 (BCL6 transcription repressor): ExTRI2; PMID 26500048
- CCL1 (C-C motif chemokine ligand 1): ExTRI2; PMID 2457620
- CCL11 (C-C motif chemokine ligand 11): ExTRI2; PMID 12789237, 10629462
- CCL17 (C-C motif chemokine ligand 17): ExTRI2; PMID 15474066
- CCL22 (C-C motif chemokine ligand 22): ExTRI2; PMID 15474066
- CCL5 (C-C motif chemokine ligand 5): ExTRI2; PMID 10629462
- CTSZ (cathepsin Z): ExTRI2; PMID 11030415
- ESR1 (estrogen receptor 1): ExTRI2; PMID 24473087
- FN1 (fibronectin 1): ExTRI2; PMID 19541353
- IFNA17 (interferon alpha 17): ExTRI2; PMID 35504498
- IL12RB2 (interleukin 12 receptor subunit beta 2): ExTRI2; PMID 14657878
- LTA4H (leukotriene A4 hydrolase): ExTRI2; PMID 10940725
- MAP3K8 (mitogen-activated protein kinase kinase kinase 8): ExTRI2; PMID 27095999
- MYC (MYC proto-oncogene, bHLH transcription factor): ExTRI2; PMID 38203794
- TH (tyrosine hydroxylase): ExTRI2; PMID 18276015
- ZHX2 (zinc fingers and homeoboxes 2): ExTRI2; PMID 14684750
